STYK1 (Homo sapiens): relations recorded in PhosphoSitePlus

STYK1 controls phosphorylation of BECN1 [PMID 19369195, 20736484, 23878393, 24685158, 25693418, 26834238 and 11 more].